Kifc3 (MGI:MGI:109202)
Organism: Mus musculus
Type: Gene Ontology causal activity model

Annotated activities:
- Kifc3 has minus-end-directed microtubule motor activity [author statement supported by traceable reference: PMID 12135985]
- Kifc3 acts causally upstream of or within microtubule-based process [direct assay: PMID 12135985]
- Kifc3 acts causally upstream of or within Golgi organization [mutant phenotype: PMID 12135985]
Other statements:
- Kifc3 (located in Golgi apparatus (part of adrenal cortex)) [direct assay: PMID 12135985]
- Kifc3 (part of kinesin complex) [direct assay: PMID 12135985]